Pathway: biotin biosynthesis
Organism: Bradyrhizobium diazoefficiens (strain JCM 10833 / BCRC 13528 / IAM 13628 / NBRC 14792 / USDA 110)

Class: Cofactor biosynthesis

Sub-pathway: biotin from 7,8-diaminononanoate
Step 1 of 2: ATP-dependent dethiobiotin synthetase BioD, gene bioD (blr2098), UniProt Q9AMS4, EC 6.3.3.3
  (7R,8S)-7,8-diammoniononanoate + CO2 + ATP = (4R,5S)-dethiobiotin + ADP + phosphate + 3 H(+) [RHEA:15805]
  Cofactors: Mg(2+)
  Location: Cytoplasm
  Function: Catalyzes a mechanistically unusual reaction, the ATP-dependent insertion of CO2 between the N7 and N8 nitrogen atoms of 7,8-diaminopelargonic acid (DAPA, also called 7,8-diammoniononanoate) to form a ureido ring.
  Evidence for the pathway: by sequence model
Step 2 of 2: Biotin synthase, gene bioB (blr2095), UniProt Q9AMS7, EC 2.8.1.6
  (4R,5S)-dethiobiotin + (sulfur carrier)-SH + 2 reduced [2Fe-2S]-[ferredoxin] + 2 S-adenosyl-L-methionine = (sulfur carrier)-H + biotin + 2 5'-deoxyadenosine + 2 L-methionine + 2 oxidized [2Fe-2S]-[ferredoxin] [RHEA:22060]
  Cofactors: [4Fe-4S] cluster, [2Fe-2S] cluster
  Function: Catalyzes the conversion of dethiobiotin (DTB) to biotin by the insertion of a sulfur atom into dethiobiotin via a radical-based mechanism.
  Evidence for the pathway: by sequence model
